lipopolysaccharide, E coli O55-B5
Equus caballus, Comparative Toxicogenomics Database, MeSH C482199

Lipopolysaccharide, E coli O55-B5 results in increased expression of mRNA:
- HAMP, IL6 (PMID 21926164)
